Gut microbiota–mitochondrial inter-talk in non-alcoholic fatty liver disease
Gut microbiota–mitochondrial inter-talk in non-alcoholic fatty liver disease. Qi Zhang, et al. Front Nutr. 2022;9:934113. PMC9530335, F1

Gut microbiota imbalance contributes to the development of NAFLD. High-fat diet or high-cholesterol diet may lead the nutrition imbalance and change the gut microbiota composition and its metabolites, such as SCFAs, bile acids, and TAMVA. Simultaneously, the intestinal permeability was enhanced, and microbiota and its metabolites reach the liver through the portal vein. This abnormal biology results in dysfunction of lipid metabolism, inflammation, and then NAFLD. The gut–brain–liver axis is also involved in NAFLD. Microbiota disorders promote the intestinal endocrine L cells to secrete GLP-1 to act on the vagus nerve to activate the gut–brain–liver nerve pathway and regulate the insulin sensitivity, glucose production, fatty acid oxidation. GABA, gamma-aminobutyric acid; DA, dopamine; NA, noradrenaline; SCFAs, short-chain fatty acids; TMAVA, N,N,N-trimethyl-5-aminovaleric acid; GLP-1, glucagon-like peptide-1.
